A KEGG ortholog group

Diseases:
- Schizophrenia (H01649)

Functional classification:
- KEGG Orthology (KO) > Not Included in Pathway or Brite > Unclassified: genetic information processing > Transcription

The ortholog described above: D-amino acid oxidase activator
KEGG ortholog K24397
Symbol: DAOA

Genes in model organisms:
- Homo sapiens (human): DAOA

References:
- Chumakov I et al. Genetic and physiological data implicating the new human gene G72 and the gene for D-amino acid oxidase in schizophrenia. Proc Natl Acad Sci U S A 99:13675-80 (2002) doi:10.1073/pnas.182412499
